glutamate removal from folates

Organisms with evidence: Arabidopsis thaliana col, Glycine max, Homo sapiens, Neurospora crassa, Rattus norvegicus
Source: MetaCyc

Identifier: PWY-2161B
Pathway class: Folate Biosynthesis
Expected taxonomic range: Eukaryota
References: PMID 2341911, 2174100, 2867095, 6547136, 13906633, 2736319, 11145267, 1150668, 11501996, 405403, 8343522

Summary:
General Background

Folates are required in a variety of reactions (known as one-carbon metabolism) in both bacterial and mammalian tissues, where they act as carriers of one-carbon units in various oxidation states. These one-carbon units are utilized in the biosynthesis of various cellular components, including glycine, methionine, formylmethionine, thymidylate, pantothenate and purine nucleotides.

During folate biosynthesis the enzyme EC 6.3.2.12, dihydrofolate synthase, adds an L-glutamate residue to 7,8-dihydropteroate, resulting in 7,8-dihydrofolate monoglutamate, also known as H2PteGlu1. This molecule in turn is reduced by dihydrofolate reductase to tetrahydropteroyl mono-L-glutamate (tetrahydrofolate, H4PteGlu1, or THF) (see superpathway of tetrahydrofolate biosynthesis and salvage). THF can then be converted to several other folate molecules [PMID 11501996] (see folate transformations I).

However, most folate molecules are further modified in cells by successive additions of L-glutamate residues, forming folate polyglutamates (or folylpoly-γ-glutamates) (see folate polyglutamylation). Most of the glutamate residues are added by γ-carboxy-linked polyglutamylation via an amide linkage to the γ-carboxylate group of the folate or folate derivative. Since these isopeptide bonds are different from the more common α-carboxyl-linked amide bonds, they are not hydrolyzed by most peptidases or proteases.

About This Pathway

As vertebrates are not able to synthesize folate in vivo, they are absolutely dependent on nutritional sources, making folate a vitamin. Food folates exist mainly as the polyglutamylated forms N5-methyl-tetrahydrofolate (N5-methyl-H4PteGlun) and N10-formyl-tetrahydrofolate (N10-formyl-H4PteGlun) [PMID 405403].

In animals, during the absorption of food folates, which are usually polyglutamylated, the folate derivatives are hydrolyzed to a mono-glutamate level prior to transport by the enzyme EC 3.4.19.9, γ-glutamyl hydrolase. The monoglutamylated forms are then metabolized within the enterocyte into N5-methyl-tetrahydropteroyl mono-L-glutamate. This monoglutamyl folate coenzyme is the plasma form of the vitamin [PMID 13906633, 2736319], and is transported to peripheral tissues where it is demethylated by the vitamin B12-dependent EC 2.1.1.13, methionine synthase, to monoglutamyl tetrahydrofolate (H4PteGlu1).

γ-Glutamyl hydrolases were characterized from multiple sources, and exhibit either endo- or exopeptidase activity, depending on the organism and tissue of origin [PMID 6547136]. In mammals they are often lysosomal with an acidic pH optimum [PMID 2174100]. The enzyme is often sulfhydryl and zinc dependent [PMID 2867095, 2341911], may be heavily glycosylated [PMID 1150668, 8343522], and has molecular mass between 50 and 150 kDa.

Steps:
1. a tetrahydrofolate + H2O => 5,6,7,8-tetrahydrofolate + L-glutamate (EC 3.4.19.9; RXN-3741)
   enzyme: folylpolyglutamate γ-glutamyl hydrolase, gene not recorded (protein γ-glutamyl hydrolase monomer)
   enzyme: Folatepolyglutamate(n) [Rattus norvegicus], encoded by Ggh
   enzyme: Folatepolyglutamate(n) [Homo sapiens], encoded by GGH
   enzyme: Folatepolyglutamate(n) [Glycine max], encoded by GGH

Genes (2): Ggh, GGH
